# SKI complex

Organism: Homo sapiens
Source: CORUM
Purification: coimmunoprecipitation; molecular sieving
Reference: PMID 16024656

hSKI complex is present at transcriptionally active genes with recruitment dependent on hPAF complex.

Subunits (3):
- SKIC2 (SKI2 subunit of superkiller complex): Superkiller complex protein 2
- SKIC3 (SKI3 subunit of superkiller complex): Superkiller complex protein 3
- SKIC8 (SKI8 subunit of superkiller complex): Superkiller complex protein 8

Synonyms: hSKI complex
Functions: nucleus; cytoplasm; regulation of DNA-templated transcription; regulation of mRNA stability; regulation of RNA biosynthetic process
